PPT2, Ppt2p (Saccharomyces cerevisiae S288c)

Lipid-related gene in the LIPID MAPS Proteome Database (LMP006845). Gene ID 855955. UniProt Q12036.

Synonyms: -
Alternate names: Ppt2p
EC Number: 2.7.8.7
Catalytic Activity: CoA-(4'-phosphopantetheine) + apo-[acyl- carrier-protein] = adenosine 3',5'-bisphosphate + holo-[acyl- carrier-protein].
Function: Transfers the 4'-phosphopantetheine moiety from coenzyme A to a Ser of mitochondrial acyl-carrier-protein. {ECO:0000269 PubMed:9712852}.
Similarity: Belongs to the P-Pant transferase superfamily. AcpS family. {ECO:0000305}.
Subcellular Location: Mitochondrion {ECO:0000305}.
GO function: holo-[acyl-carrier-protein] synthase activity (IDA); magnesium ion binding (IEA)
GO process: fatty acid biosynthetic process (IEA); macromolecule biosynthetic process (IEA); protein-cofactor linkage (IDA)
GO component: mitochondrion (IMP)
Domains: 4'-phosphopantetheinyl transferase superfamily; Holo-[acyl-carrier-protein] synthase, fungi